Sick Headaches
Organism: Homo sapiens
Source: DisGeNet, disease

Members (9):
CALCA, ESR1, FHL5, HTR2A, LRP1, PRDM16, SUGCT, TGFBR2, TRPM8